carrageenan degradation locus of Pseudoalteromonas atlantica (PUL0146)
============================================================

Experimentally studied polysaccharide utilization locus (dbCAN-PUL).
Substrate: carrageenan
Direction: degradation
Organism: Pseudoalteromonas atlantica
Genome: CP000388.1, 1036849-1074395
Loci: PATL_RS04485-PATL_RS04595 (Patl_0879-Patl_0901)
Evidence: sequence homology analysis
PMID: 30524390
CAZyme families: GH16_13,GH167,GH82
Paper: Evolutionary Evidence of Algal Polysaccharide Degradation Acquisition by Pseudoalteromonas carrageenovora 9(T) to Adapt to Macroalgal Niches. 30524390, Front Microbiol. 2018 Nov 22;9:2740. doi: 10.3389/fmicb.2018.02740. eCollection 2018.

About half of seaweed biomass is composed of polysaccharides. Most of these complex polymers have a marked polyanionic character. For instance, the red algal cell wall is mainly composed of sulfated galactans, agars and carrageenans, while brown algae contain alginate and fucose-containing sulfated polysaccharides (FCSP) as cell wall polysaccharides. Some marine heterotrophic bacteria have developed abilities to grow on such macroalgal polysaccharides. This is the case of Pseudoalteromonas carrageenovora 9(T) (ATCC 43555(T)), a marine gammaproteobacterium isolated in 1955 and which was an early model organism for studying carrageenan catabolism. We present here the genomic analysis of P. carrageenovora. Its genome is composed of two chromosomes and of a large plasmid encompassing 109 protein-coding genes. P. carrageenovora possesses a diverse repertoire of carbohydrate-active enzymes (CAZymes), notably specific for the degradation of macroalgal polysaccharides (laminarin, alginate, FCSP, carrageenans). We confirm these predicted capacities by screening the growth of P. carrageenovora with a large collection of carbohydrates. Most of these CAZyme genes constitute clusters located either in the large chromosome or in the small one. Unexpectedly, all the carrageenan catabolism-related genes are found in the plasmid, suggesting that P. carrageenovora acquired its hallmark capacity for carrageenan degradation by horizontal gene transfer (HGT). Whereas P. carrageenovora is able to use lambda-carrageenan as a sole carbon source, genomic and physiological analyses demonstrate that its catabolic pathway for kappa- and iota-carrageenan is incomplete. This is due to the absence of the recently discovered 3,6-anhydro-D-galactosidase genes (GH127 and GH129 families). A genomic comparison with 52 Pseudoalteromonas strains confirms that carrageenan catabolism has been recently acquired only in a few species. Even though the loci for cellulose biosynthesis and alginate utilization are located on the chromosomes, they were also horizontally acquired. However, these HGTs occurred earlier in the evolution of the Pseudoalteromonas genus, the cellulose- and alginate-related loci being essentially present in one large, late-diverging clade (LDC). Altogether, the capacities to degrade cell wall polysaccharides from macroalgae are not ancestral in the Pseudoalteromonas genus. Such catabolism in P. carrageenovora resulted from a succession of HGTs, likely allowing an adaptation to the life on the macroalgal surface.

Genes in order:

Patl_0879, 1-2625 (+): CAZyme, GH82
Patl_0880, 2827-3828 (+): CAZyme, GH16_13
Patl_0881, 3851-5383 (+): sulfatase
Patl_0882, 5853-6314 (+): hypothetical protein
Patl_0883, 6619-6882 (+): hypothetical protein
Patl_0884, 7012-7791 (-): protein of unknown function DUF1080
Patl_0885, 7984-10410 (-): CAZyme, GH167
Patl_0886, 10510-12258 (-): Ig-like, group 2
Patl_0887, 12365-16075 (-): transporter, TC 1.B.14.12.1
Patl_0888, 17251-18804 (+): sulfatase
Patl_0889, 18880-20382 (+): sulfatase
Patl_0890, 20530-22470 (+): hypothetical protein
Patl_0891, 22636-24333 (+): sulfatase
Patl_0892, 24330-26255 (+): fumarate reductase/succinate dehydrogenase flavoprotein-like protein
Patl_0893, 26255-27520 (+): hypothetical protein
Patl_0894, 27927-28688 (+): transcription factor, GntR,DBD-SUPERFAMILY + 0037767
Patl_0895, 28742-30157 (+): sulfatase
Patl_0896, 30572-32014 (+): succinate semialdehyde dehydrogenase
Patl_0897, 32014-33177 (+): Mandelate racemase/muconate lactonizing enzyme-like protein
Patl_0898, 33183-34244 (+): 2-keto-3-deoxygalactonate kinase
Patl_0899, 34311-34961 (+): 2-keto-3-deoxy-phosphogalactonate aldolase
Patl_0900, 35092-36648 (+): transporter, TC 2.A.1.1.55
Patl_0901, 36807-37547 (+): transcription factor, GntR,DBD-SUPERFAMILY + 0045032